Antirabies serum
KEGG drug D03044

## Efficacy
* Immunizing agent (passive)

## Classification
* Anatomical Therapeutic Chemical (ATC) classification > J ANTIINFECTIVES FOR SYSTEMIC USE > J06 IMMUNE SERA AND IMMUNOGLOBULINS > J06A IMMUNE SERA > J06AA Immune sera > J06AA06 Rabies serum

## Comment
* ATC code: J06AA06

## Cross-references
* PubChem: 17397199
